EC 3.5.1.9, arylformamidase (SABIO-RK enzyme)
Other names: aryl-formylamine amidohydrolase; kynurenine formamidase; formylase; formylkynureninase; formylkynurenine formamidase; formamidase I; formamidase II
Class: Hydrolases > Acting on carbon-nitrogen bonds, other than peptide bonds > In linear amides

Reactions measured:
- H2O + Formylanthranilate <-> Formate + Anthranilate
- H2O + Formylkynurenine <-> Formate + L-Kynurenine
- H2O + L-Formylkynurenine <-> Formate + L-Kynurenine
- H2O + 5-Hydroxy-N-formylkynurenine <-> Formate + 5-Hydroxykynurenine